potassium oxonate (part 1 of 2)
Mus musculus, Comparative Toxicogenomics Database, MeSH C489337

Potassium oxonate results in increased expression of protein:
- Casp1, Myd88, Nlrp3, Pycard, Slc22a2, Slc22a4, Slc22a5, Slc22a6, Slc2a6, Tlr2, Tlr4 (PMID 25499818)
- Slc22a12, Slc2a9 (PMID 21909718)
- Abcg2 (PMID 22865646)

Potassium oxonate results in decreased expression of mRNA:
- Slc22a1, Slc22a2, Slc22a4, Slc22a5, Slc22a6 (PMID 21909718)

Potassium oxonate results in decreased expression of protein:
- Slc22a1, Slc22a2, Slc22a4, Slc22a5, Slc22a6 (PMID 21909718)

Potassium oxonate results in increased phosphorylation of protein:
- Ikbkb, Nfkbia, Rela (PMID 25499818)

Potassium oxonate results in increased expression of mRNA:
- Slc22a12, Slc2a9, Umod (PMID 21909718)

Potassium oxonate results in increased secretion of protein:
- Il1b (PMID 25499818)

Potassium oxonate affects the expression of protein:
- Umod (PMID 21909718)

Interactions in context:
- 4-hydroxystilbene inhibits the reaction [potassium oxonate results in increased expression of ABCG2 protein] (PMID 22865646)
- Allopurinol inhibits the reaction [potassium oxonate results in increased expression of ABCG2 protein] (PMID 22865646)
- mulberroside A inhibits the reaction [potassium oxonate results in increased expression of ABCG2 protein] (PMID 22865646)
- nuciferine inhibits the reaction [potassium oxonate results in increased expression of ABCG2 protein] (PMID 25499818)
- polydatin inhibits the reaction [potassium oxonate results in increased expression of ABCG2 protein] (PMID 22865646)
- Probenecid inhibits the reaction [potassium oxonate results in increased expression of ABCG2 protein] (PMID 22865646)
- pterostilbene inhibits the reaction [potassium oxonate results in increased expression of ABCG2 protein] (PMID 22865646)
- Resveratrol inhibits the reaction [potassium oxonate results in increased expression of ABCG2 protein] (PMID 22865646)
- [Hypoxanthine co-treated with potassium oxonate] results in increased expression of ACTA2 mRNA (PMID 39222901)
- [Hypoxanthine co-treated with potassium oxonate] results in increased expression of ACTA2 protein (PMID 39222901)
- salinomycin inhibits the reaction [[Hypoxanthine co-treated with potassium oxonate] results in increased expression of ACTA2 mRNA] (PMID 39222901)
- salinomycin inhibits the reaction [[Hypoxanthine co-treated with potassium oxonate] results in increased expression of ACTA2 protein] (PMID 39222901)
- nuciferine inhibits the reaction [potassium oxonate results in increased expression of CASP1 protein] (PMID 25499818)
- Allopurinol inhibits the reaction [[Hypoxanthine co-treated with potassium oxonate] results in increased expression of FN1 mRNA] (PMID 39222901)
- [Hypoxanthine co-treated with potassium oxonate] results in increased expression of FN1 mRNA (PMID 39222901)
- salinomycin inhibits the reaction [[Hypoxanthine co-treated with potassium oxonate] results in increased expression of FN1 mRNA] (PMID 39222901)
- [Hypoxanthine co-treated with potassium oxonate] results in increased expression of HAVCR1 mRNA (PMID 39222901)
- salinomycin inhibits the reaction [[Hypoxanthine co-treated with potassium oxonate] results in increased expression of HAVCR1 mRNA] (PMID 39222901)
- [Hypoxanthine co-treated with potassium oxonate] results in decreased expression of HMOX1 protein (PMID 39222901)
- salinomycin inhibits the reaction [[Hypoxanthine co-treated with potassium oxonate] results in decreased expression of HMOX1 protein] (PMID 39222901)
- nuciferine inhibits the reaction [potassium oxonate results in increased phosphorylation of IKBKB protein] (PMID 25499818)
- [Hypoxanthine co-treated with potassium oxonate] inhibits the reaction [1-Naphthylisothiocyanate results in increased expression of IL1B mRNA] (PMID 33749747)
- [Hypoxanthine co-treated with potassium oxonate] results in increased expression of IL1B mRNA (PMID 39222901)
- [Hypoxanthine co-treated with potassium oxonate] results in increased expression of IL1B protein (PMID 39222901)
- nuciferine inhibits the reaction [potassium oxonate results in increased secretion of IL1B protein] (PMID 25499818)
- salinomycin inhibits the reaction [[Hypoxanthine co-treated with potassium oxonate] results in increased expression of IL1B mRNA] (PMID 39222901)
- salinomycin inhibits the reaction [[Hypoxanthine co-treated with potassium oxonate] results in increased expression of IL1B protein] (PMID 39222901)
- [Hypoxanthine co-treated with potassium oxonate] inhibits the reaction [1-Naphthylisothiocyanate results in increased expression of IL6 mRNA] (PMID 33749747)
- [Hypoxanthine co-treated with potassium oxonate] results in increased expression of IL6 mRNA (PMID 39222901)
- salinomycin inhibits the reaction [[Hypoxanthine co-treated with potassium oxonate] results in increased expression of IL6 mRNA] (PMID 39222901)
- [Hypoxanthine co-treated with potassium oxonate] results in increased expression of KEAP1 mRNA (PMID 39222901)
- salinomycin inhibits the reaction [[Hypoxanthine co-treated with potassium oxonate] results in increased expression of KEAP1 mRNA] (PMID 39222901)
- [Hypoxanthine co-treated with potassium oxonate] results in decreased expression of KL mRNA (PMID 39222901)
- salinomycin inhibits the reaction [[Hypoxanthine co-treated with potassium oxonate] results in decreased expression of KL mRNA] (PMID 39222901)
- [Hypoxanthine co-treated with potassium oxonate] results in increased expression of LCN2 mRNA (PMID 39222901)
- salinomycin inhibits the reaction [[Hypoxanthine co-treated with potassium oxonate] results in increased expression of LCN2 mRNA] (PMID 39222901)
- nuciferine inhibits the reaction [potassium oxonate results in increased expression of MYD88 protein] (PMID 25499818)
- [Hypoxanthine co-treated with potassium oxonate] results in decreased expression of NFE2L2 mRNA (PMID 39222901)
- [Hypoxanthine co-treated with potassium oxonate] results in decreased expression of NFE2L2 protein (PMID 39222901)
- [Hypoxanthine co-treated with potassium oxonate] results in decreased phosphorylation of NFE2L2 protein (PMID 39222901)
- salinomycin inhibits the reaction [[Hypoxanthine co-treated with potassium oxonate] results in decreased expression of NFE2L2 mRNA] (PMID 39222901)
- salinomycin inhibits the reaction [[Hypoxanthine co-treated with potassium oxonate] results in decreased expression of NFE2L2 protein] (PMID 39222901)
- salinomycin inhibits the reaction [[Hypoxanthine co-treated with potassium oxonate] results in decreased phosphorylation of NFE2L2 protein] (PMID 39222901)
- nuciferine inhibits the reaction [potassium oxonate results in increased phosphorylation of NFKBIA protein] (PMID 25499818)
- Allopurinol promotes the reaction [[Hypoxanthine co-treated with potassium oxonate] results in increased expression of NLRP3 protein] (PMID 39222901)
- [Hypoxanthine co-treated with potassium oxonate] results in increased expression of NLRP3 protein (PMID 39222901)
- nuciferine inhibits the reaction [potassium oxonate results in increased expression of NLRP3 protein] (PMID 25499818)
- salinomycin inhibits the reaction [[Hypoxanthine co-treated with potassium oxonate] results in increased expression of NLRP3 protein] (PMID 39222901)
- [Hypoxanthine co-treated with potassium oxonate] inhibits the reaction [1-Naphthylisothiocyanate results in increased expression of NOS2 mRNA] (PMID 33749747)
- [Hypoxanthine co-treated with potassium oxonate] results in decreased expression of NQO1 protein (PMID 39222901)
- salinomycin inhibits the reaction [[Hypoxanthine co-treated with potassium oxonate] results in decreased expression of NQO1 protein] (PMID 39222901)
- nuciferine inhibits the reaction [potassium oxonate results in increased expression of PYCARD protein] (PMID 25499818)
- [Hypoxanthine co-treated with potassium oxonate] inhibits the reaction [1-Naphthylisothiocyanate results in increased phosphorylation of RELA protein] (PMID 33749747)
- [Hypoxanthine co-treated with potassium oxonate] results in increased phosphorylation of RELA protein (PMID 39222901)
- nuciferine inhibits the reaction [potassium oxonate results in increased phosphorylation of RELA protein] (PMID 25499818)
- salinomycin inhibits the reaction [[Hypoxanthine co-treated with potassium oxonate] results in increased phosphorylation of RELA protein] (PMID 39222901)
- Allopurinol inhibits the reaction [potassium oxonate results in decreased expression of SLC22A1 mRNA] (PMID 21909718)
- Allopurinol inhibits the reaction [potassium oxonate results in decreased expression of SLC22A1 protein] (PMID 21909718, 22865646)
- Drugs, Chinese Herbal inhibits the reaction [potassium oxonate results in decreased expression of SLC22A1 mRNA] (PMID 22967667)
- Drugs, Chinese Herbal inhibits the reaction [potassium oxonate results in decreased expression of SLC22A1 protein] (PMID 22967667)
- mulberroside A inhibits the reaction [potassium oxonate results in decreased expression of SLC22A1 protein] (PMID 22865646)
- Plant Extracts inhibits the reaction [potassium oxonate results in decreased expression of SLC22A1 mRNA] (PMID 22967667)
- Plant Extracts inhibits the reaction [potassium oxonate results in decreased expression of SLC22A1 protein] (PMID 22967667)
- polydatin inhibits the reaction [potassium oxonate results in decreased expression of SLC22A1 protein] (PMID 22865646)
- Probenecid inhibits the reaction [potassium oxonate results in decreased expression of SLC22A1 mRNA] (PMID 22967667)
- Probenecid inhibits the reaction [potassium oxonate results in decreased expression of SLC22A1 protein] (PMID 22865646, 22967667)
- Quercetin inhibits the reaction [potassium oxonate results in decreased expression of SLC22A1 mRNA] (PMID 21909718)
- Quercetin inhibits the reaction [potassium oxonate results in decreased expression of SLC22A1 protein] (PMID 21909718)
- Resveratrol inhibits the reaction [potassium oxonate results in decreased expression of SLC22A1 protein] (PMID 22865646)
- 4-hydroxystilbene inhibits the reaction [potassium oxonate results in increased expression of SLC22A12 protein] (PMID 22865646)
- Allopurinol inhibits the reaction [potassium oxonate results in increased expression of SLC22A12 protein] (PMID 21909718, 22865646)
- Allopurinol promotes the reaction [[Hypoxanthine co-treated with potassium oxonate] results in increased expression of SLC22A12 protein] (PMID 39222901)
- Drugs, Chinese Herbal inhibits the reaction [potassium oxonate results in increased expression of SLC22A12 mRNA] (PMID 22967667)
- Drugs, Chinese Herbal inhibits the reaction [potassium oxonate results in increased expression of SLC22A12 protein] (PMID 22967667)
- [Hypoxanthine co-treated with potassium oxonate] results in increased expression of SLC22A12 protein (PMID 39222901)
- mulberroside A inhibits the reaction [potassium oxonate results in increased expression of SLC22A12 protein] (PMID 22865646)
- nuciferine inhibits the reaction [potassium oxonate results in increased expression of SLC22A12 protein] (PMID 25499818)
- Plant Extracts inhibits the reaction [potassium oxonate results in increased expression of SLC22A12 mRNA] (PMID 22967667)
- Plant Extracts inhibits the reaction [potassium oxonate results in increased expression of SLC22A12 protein] (PMID 22967667)
- polydatin inhibits the reaction [potassium oxonate results in increased expression of SLC22A12 protein] (PMID 22865646)
- Probenecid inhibits the reaction [potassium oxonate results in increased expression of SLC22A12 mRNA] (PMID 22967667)
- Probenecid inhibits the reaction [potassium oxonate results in increased expression of SLC22A12 protein] (PMID 22865646, 22967667)
- pterostilbene inhibits the reaction [potassium oxonate results in increased expression of SLC22A12 protein] (PMID 22865646)
- Quercetin inhibits the reaction [potassium oxonate results in increased expression of SLC22A12 mRNA] (PMID 21909718)
- Quercetin inhibits the reaction [potassium oxonate results in increased expression of SLC22A12 protein] (PMID 21909718)
- salinomycin inhibits the reaction [[Hypoxanthine co-treated with potassium oxonate] results in increased expression of SLC22A12 protein] (PMID 39222901)
- Allopurinol inhibits the reaction [potassium oxonate results in decreased expression of SLC22A2 mRNA] (PMID 21909718)
- Allopurinol inhibits the reaction [potassium oxonate results in decreased expression of SLC22A2 protein] (PMID 21909718, 22865646)
- Drugs, Chinese Herbal inhibits the reaction [potassium oxonate results in decreased expression of SLC22A2 mRNA] (PMID 22967667)
- Drugs, Chinese Herbal inhibits the reaction [potassium oxonate results in decreased expression of SLC22A2 protein] (PMID 22967667)
- nuciferine inhibits the reaction [potassium oxonate results in increased expression of SLC22A2 protein] (PMID 25499818)
- Plant Extracts inhibits the reaction [potassium oxonate results in decreased expression of SLC22A2 mRNA] (PMID 22967667)
- Plant Extracts inhibits the reaction [potassium oxonate results in decreased expression of SLC22A2 protein] (PMID 22967667)
- Probenecid inhibits the reaction [potassium oxonate results in decreased expression of SLC22A2 mRNA] (PMID 22967667)
- Probenecid inhibits the reaction [potassium oxonate results in decreased expression of SLC22A2 protein] (PMID 22865646, 22967667)
- Quercetin inhibits the reaction [potassium oxonate results in decreased expression of SLC22A2 mRNA] (PMID 21909718)
- Quercetin inhibits the reaction [potassium oxonate results in decreased expression of SLC22A2 protein] (PMID 21909718)
- Allopurinol inhibits the reaction [potassium oxonate results in decreased expression of SLC22A4 mRNA] (PMID 21909718)
- Allopurinol inhibits the reaction [potassium oxonate results in decreased expression of SLC22A4 protein] (PMID 21909718, 22865646)
- Drugs, Chinese Herbal inhibits the reaction [potassium oxonate results in decreased expression of SLC22A4 mRNA] (PMID 22967667)
- Drugs, Chinese Herbal inhibits the reaction [potassium oxonate results in decreased expression of SLC22A4 protein] (PMID 22967667)
- mulberroside A inhibits the reaction [potassium oxonate results in decreased expression of SLC22A4 protein] (PMID 22865646)
- nuciferine inhibits the reaction [potassium oxonate results in increased expression of SLC22A4 protein] (PMID 25499818)
- Plant Extracts inhibits the reaction [potassium oxonate results in decreased expression of SLC22A4 mRNA] (PMID 22967667)
- Plant Extracts inhibits the reaction [potassium oxonate results in decreased expression of SLC22A4 protein] (PMID 22967667)
- polydatin inhibits the reaction [potassium oxonate results in decreased expression of SLC22A4 protein] (PMID 22865646)
- Probenecid inhibits the reaction [potassium oxonate results in decreased expression of SLC22A4 mRNA] (PMID 22967667)
- Probenecid inhibits the reaction [potassium oxonate results in decreased expression of SLC22A4 protein] (PMID 22865646, 22967667)
- Quercetin inhibits the reaction [potassium oxonate results in decreased expression of SLC22A4 mRNA] (PMID 21909718)
- Quercetin inhibits the reaction [potassium oxonate results in decreased expression of SLC22A4 protein] (PMID 21909718)
- Allopurinol inhibits the reaction [potassium oxonate results in decreased expression of SLC22A5 mRNA] (PMID 21909718)
- Allopurinol inhibits the reaction [potassium oxonate results in decreased expression of SLC22A5 protein] (PMID 21909718, 22865646)
- Drugs, Chinese Herbal inhibits the reaction [potassium oxonate results in decreased expression of SLC22A5 mRNA] (PMID 22967667)
- Drugs, Chinese Herbal inhibits the reaction [potassium oxonate results in decreased expression of SLC22A5 protein] (PMID 22967667)
- mulberroside A inhibits the reaction [potassium oxonate results in decreased expression of SLC22A5 protein] (PMID 22865646)
- nuciferine inhibits the reaction [potassium oxonate results in increased expression of SLC22A5 protein] (PMID 25499818)
- Plant Extracts inhibits the reaction [potassium oxonate results in decreased expression of SLC22A5 mRNA] (PMID 22967667)
- Plant Extracts inhibits the reaction [potassium oxonate results in decreased expression of SLC22A5 protein] (PMID 22967667)
- polydatin inhibits the reaction [potassium oxonate results in decreased expression of SLC22A5 protein] (PMID 22865646)
- Probenecid inhibits the reaction [potassium oxonate results in decreased expression of SLC22A5 mRNA] (PMID 22967667)
- Probenecid inhibits the reaction [potassium oxonate results in decreased expression of SLC22A5 protein] (PMID 22865646, 22967667)
- Quercetin inhibits the reaction [potassium oxonate results in decreased expression of SLC22A5 mRNA] (PMID 21909718)
- Quercetin inhibits the reaction [potassium oxonate results in decreased expression of SLC22A5 protein] (PMID 21909718)
- Allopurinol inhibits the reaction [potassium oxonate results in decreased expression of SLC22A6 protein] (PMID 21909718, 22865646)
- Drugs, Chinese Herbal inhibits the reaction [potassium oxonate results in decreased expression of SLC22A6 mRNA] (PMID 22967667)
- Drugs, Chinese Herbal inhibits the reaction [potassium oxonate results in decreased expression of SLC22A6 protein] (PMID 22967667)
- mulberroside A inhibits the reaction [potassium oxonate results in decreased expression of SLC22A6 protein] (PMID 22865646)
- nuciferine inhibits the reaction [potassium oxonate results in increased expression of SLC22A6 protein] (PMID 25499818)
- Plant Extracts inhibits the reaction [potassium oxonate results in decreased expression of SLC22A6 mRNA] (PMID 22967667)
- Plant Extracts inhibits the reaction [potassium oxonate results in decreased expression of SLC22A6 protein] (PMID 22967667)
- polydatin inhibits the reaction [potassium oxonate results in decreased expression of SLC22A6 protein] (PMID 22865646)
- Probenecid inhibits the reaction [potassium oxonate results in decreased expression of SLC22A6 mRNA] (PMID 22967667)
- Probenecid inhibits the reaction [potassium oxonate results in decreased expression of SLC22A6 protein] (PMID 22865646, 22967667)
- Quercetin inhibits the reaction [potassium oxonate results in decreased expression of SLC22A6 mRNA] (PMID 21909718)
- Quercetin inhibits the reaction [potassium oxonate results in decreased expression of SLC22A6 protein] (PMID 21909718)
- Resveratrol inhibits the reaction [potassium oxonate results in decreased expression of SLC22A6 protein] (PMID 22865646)
- Drugs, Chinese Herbal inhibits the reaction [potassium oxonate results in increased expression of SLC2A9 mRNA] (PMID 22967667)
- Drugs, Chinese Herbal inhibits the reaction [potassium oxonate results in increased expression of SLC2A9 protein] (PMID 22967667)
- [Hypoxanthine co-treated with potassium oxonate] results in increased expression of SLC2A9 protein (PMID 39222901)
- mulberroside A inhibits the reaction [potassium oxonate results in increased expression of SLC2A9 protein] (PMID 22865646)
- Plant Extracts inhibits the reaction [potassium oxonate results in increased expression of SLC2A9 mRNA] (PMID 22967667)
- Plant Extracts inhibits the reaction [potassium oxonate results in increased expression of SLC2A9 protein] (PMID 22967667)
- polydatin inhibits the reaction [potassium oxonate results in increased expression of SLC2A9 protein] (PMID 22865646)
- Probenecid inhibits the reaction [potassium oxonate results in increased expression of SLC2A9 mRNA] (PMID 22967667)
- Probenecid inhibits the reaction [potassium oxonate results in increased expression of SLC2A9 protein] (PMID 22967667)
- Quercetin inhibits the reaction [potassium oxonate results in increased expression of SLC2A9 mRNA] (PMID 21909718)
- Quercetin inhibits the reaction [potassium oxonate results in increased expression of SLC2A9 protein] (PMID 21909718)
- Resveratrol inhibits the reaction [potassium oxonate results in increased expression of SLC2A9 protein] (PMID 22865646)
- [Hypoxanthine co-treated with potassium oxonate] results in increased expression of TGFB1 mRNA (PMID 39222901)
- salinomycin inhibits the reaction [[Hypoxanthine co-treated with potassium oxonate] results in increased expression of TGFB1 mRNA] (PMID 39222901)
- nuciferine inhibits the reaction [potassium oxonate results in increased expression of TLR2 protein] (PMID 25499818)
- nuciferine inhibits the reaction [potassium oxonate results in increased expression of TLR4 protein] (PMID 25499818)
- [Hypoxanthine co-treated with potassium oxonate] inhibits the reaction [1-Naphthylisothiocyanate results in increased expression of TNF mRNA] (PMID 33749747)
- [Hypoxanthine co-treated with potassium oxonate] results in increased expression of TNF mRNA (PMID 39222901)
- [Hypoxanthine co-treated with potassium oxonate] results in increased expression of TNF protein (PMID 39222901)
- salinomycin inhibits the reaction [[Hypoxanthine co-treated with potassium oxonate] results in increased expression of TNF mRNA] (PMID 39222901)
- salinomycin inhibits the reaction [[Hypoxanthine co-treated with potassium oxonate] results in increased expression of TNF protein] (PMID 39222901)
- 4-hydroxystilbene inhibits the reaction [potassium oxonate results in increased expression of UMOD protein] (PMID 22865646)
- Allopurinol inhibits the reaction [potassium oxonate affects the expression of UMOD protein] (PMID 21909718)
- Allopurinol inhibits the reaction [potassium oxonate results in increased expression of UMOD mRNA] (PMID 21909718)
- mulberroside A inhibits the reaction [potassium oxonate results in increased expression of and results in decreased secretion of UMOD protein] (PMID 22865646)
- polydatin inhibits the reaction [potassium oxonate results in increased expression of and results in decreased secretion of UMOD protein] (PMID 22865646)
- potassium oxonate results in increased expression of and results in decreased secretion of UMOD protein (PMID 22865646)
- Probenecid inhibits the reaction [potassium oxonate results in increased expression of and results in decreased secretion of UMOD protein] (PMID 22865646)
- pterostilbene inhibits the reaction [potassium oxonate results in increased expression of UMOD protein] (PMID 22865646)
- Quercetin inhibits the reaction [potassium oxonate affects the expression of UMOD protein] (PMID 21909718)
- Quercetin inhibits the reaction [potassium oxonate results in increased expression of UMOD mRNA] (PMID 21909718)
